Pathway figure: Proposed model of PemR-regulated pathway in P
Paper: The bacteriophage-encoded regulator PemR attenuates Pseudomonas aeruginosa virulence by hijacking quorum sensing and metabolism. Wenbo Yan, et al. J Virol. 2026 Mar;100(3). PMC13011342, F7

Caption: Proposed model of PemR-regulated pathway in P. aeruginosa. The phage hijacks the host translational machinery to express the transcriptional regulator PemR, after infection of P. aeruginosa by bacteriophage PAYQ66. PemR is a pivotal factor that modulates multiple cellular pathways in P. aeruginosa, including PQS and catechol synthesis, pyocyanin production, rhamnolipid synthesis, biofilm formation, swarming motility, and T6SS-mediated antibacterial activity. Black arrows denote direct regulatory interactions between PemR and its target genes; blue arrows indicate indirect regulatory relationships. PemR represses mvfR transcription by directly binding to its promoter region, thereby controlling PQS and catechol biosynthesis. Other cellular processes are modulated indirectly via PemR-dependent changes in the expression levels of genes involved in diverse physiological pathways. FlgB, FlhA, FliM, and PilG are key proteins for flagellum and pilus assembly and motility. RhlA, RhlB, and RhlC are essential enzymes for rhamnolipid synthesis. VgrG, Tle, and Tse are core components required for T6SS-mediated antibacterial activity. PelA, PelB, and PelC are critical enzymes for biofilm formation
